# Chivirus thymidylate synthase complementing protein
KEGG ortholog K26646
